a7/b1 integrin
Type: complex
Organism: Homo sapiens
Identifier: SIGNOR-C126
Members: ITGB1, ITGA7

Targets:
- a7/b1 integrin (complex) up-regulates Cell_adhesion (phenotype) (indirect). PMID 25388208
- a7/b1 integrin (complex) down-regulates the activity of A5/b1 integrin (complex) (indirect). PMID 9925758